ARAF (Homo sapiens): relations recorded in Comparative Toxicogenomics Database
Pathway Commons computed the links between genes from records about chemicals. Many just mean that two genes share a chemical or a treatment in the cited papers.

ARAF controls expression of EGR1 [PMID 25645941].
ARAF has its expression controlled by IGF1R [PMID 23094148]; INS [PMID 28628672]; PIK3CA [PMID 20453058].
ARAF has its state changed by EGF.
ARAF is affected by 17beta-estradiol [PMID 12432273, 23094148]; 3-isobutyl-1-methyl-7H-xanthine [PMID 28628672]; Aflatoxin B2 alpha [PMID 30157460]; FR900359 [PMID 37730182]; N(alpha)-methyl-L-tryptophan [PMID 31054353]; N-methyl-N'-nitro-N-nitrosoguanidine [PMID 12634122]; Resveratrol [PMID 18089832]; Selenium [PMID 19244175]; Vitamin E [PMID 19244175]; acrylamide [PMID 32763439]; auramine O [PMID 28722353]; avobenzone [PMID 31016361]; benzo[a]pyrene [PMID 22316170, 23735875, 27901495]; bisphenol A [PMID 28628672, 33376534]; caffeine [PMID 35688186]; carbamazepine [PMID 24752500]; coumarin [PMID 35688186]; cyclosporin A [PMID 25562108]; dexamethasone [PMID 10807665, 28628672]; diazinon [PMID 22964155]; diclofenac [PMID 24752500]; dicrotophos [PMID 28302478]; fenbendazole [PMID 35569513]; indometacin [PMID 28628672]; irinotecan [PMID 15956246].
ARAF is affected by lead(0) [PMID 19921347]; mifepristone [PMID 10807665]; niclosamide [PMID 28284560]; ouabain [PMID 16412265]; ozone [PMID 35430440]; paracetamol [PMID 25704631]; quercetin [PMID 27514524]; sodium arsenite [PMID 17384772]; valproic acid [PMID 23179753, 29154799].
ARAF is in a complex with EGFR.